Category: Meckel syndrome
Organism: Homo sapiens
Source: UniProt keyword, keyword

Members (15):
B9D1, B9D2, CC2D2A, CEP290, KIF14, MKS1, NPHP3, RPGRIP1L, TCTN2, TMEM107, TMEM216, TMEM231, TMEM67, TTC21B, TXNDC15